PNMA2 (paraneoplastic antigen MA2)
Signalling relations curated in SPIKE. Organism: Homo sapiens.

- Interacts with: CTNNBIP1 (Y2H) [PMID 17145710, 17353931]; NCK1 [PMID 17474147]; AHSA1 [PMID 17474147]; CRK [PMID 17474147]; GRB2 [PMID 17474147]